Kinetic measurements of one enzymatic reaction
Archaeoglobus fulgidus: aspartate dehydrogenase (EC 1.4.1.21), nadX (O28440). Source: The first archaeal l-aspartate dehydrogenase from the hyperthermophile Archaeoglobus fulgidus: Gene cloning and enzymological characterization (PMID 16731057).
  - forward direction; recombinant; pH 11.3; concentration(NAD+) 0.00125 M, Km(L-Aspartate) 0.00019 M
  - forward direction; recombinant; pH 11.3; Km(NAD+) 0.00011 M, concentration(L-Aspartate) 0.01 M
  - reverse direction; recombinant; pH 7.5; Km(Oxaloacetate) 0.0012 M, concentration(NADH) 0.0002 M, concentration(NH3) 0.8 M
  - reverse direction; recombinant; pH 7.5; concentration(NH3) 0.8 M, concentration(Oxaloacetate) 0.005 M, Km(NADH) 1.4e-05 M
  - reverse direction; recombinant; pH 7.5; concentration(Oxaloacetate) 0.005 M, concentration(NADH) 0.0002 M, Km(NH3) 0.167 M
Thermotoga maritima: aspartate dehydrogenase (EC 1.4.1.21), nadX (Q9X1X6). Source: Aspartate dehydrogenase, a novel enzyme identified from structural and functional studies of TM1643 (PMID 12496312).
  - forward direction; rate law Michaelis-Menten; recombinant; pH 8.5, 70 °C; concentration(L-Aspartate) 0 to 0.01 M, Km(L-Aspartate) 6.7e-05 ± 8e-06 M, kcat/Km(L-Aspartate) 1.16e+04 M^-1 s^-1, concentration(NAD+) 0.005 M, kcat 0.78 ± 0.02 s^-1
  - forward direction; rate law Michaelis-Menten; recombinant; pH 8.5, 70 °C; kcat/Km(NAD+) 4700 M^-1 s^-1, kcat 1.2 ± 0.04 s^-1, Km(NAD+) 0.00025 ± 2e-05 M, concentration(L-Aspartate) 0.005 M

Reaction: NAD+ + H2O + L-Aspartate <-> NADH + H+ + NH3 + Oxaloacetate (SABIO-RK)
KEGG Reaction: R07164
MetaNetX Reaction: MNXR110863
Rhea Reaction: 11788 11791 11790 11789